Compound: Dibromoacetic acid
KEGG compound C20123
Also called: 2,2-Dibromoacetic acid; DBAA

Properties
  Formula: C2H2Br2O2
  Exact mass: 215.8422
  Mol weight: 217.84

Classification
  Lipids > FA  Fatty acyls > FA01 Fatty Acids and Conjugates > FA0109 Halogenated fatty acids

Cross-references
  CAS: 631-64-1
  PubChem: 135626583
  ChEBI: 90124
  LIPIDMAPS: LMFA01090076
